A compound

[Properties]
- Formula: C15H24
- Exact mass: 204.1878
- Mol weight: 204.3511

[Classification]
- Lipids > PR  Prenol lipids > PR01 Isoprenoids > PR0103 C15 isoprenoids (sesquiterpenes) > PR010344 Cubebane and ivaxillarane sesquiterpenoids
- Phytochemical compounds > Terpenoids > Sesquiterpenoids (C15) > Others

The compound described above: alpha-Cubebene
KEGG compound C09647

[Cross-references]
- CAS: 17699-14-8
- PubChem: 11837
- ChEBI: 10224
- LIPIDMAPS: LMPR0103440001
- KNApSAcK: C00003120
- 3DMET: B03160
- NIKKAJI: J14.928D
